Protoporphyrin-IX biosynthesis in Chlamydia abortus (strain DSM 27085 / S26/3) (Chlamydophila abortus)

Class: Porphyrin-containing compound metabolism

Sub-pathway: 5-aminolevulinate from L-glutamyl-tRNA(Glu)
Step 1 of 2: Glutamyl-tRNA reductase, gene hemA (CAB028), UniProt Q5L782, EC 1.2.1.70
  (S)-4-amino-5-oxopentanoate + tRNA(Glu) + NADP(+) = L-glutamyl-tRNA(Glu) + NADPH + H(+) [RHEA:12344]
  Function: Catalyzes the NADPH-dependent reduction of glutamyl-tRNA(Glu) to glutamate 1-semialdehyde (GSA).
  Evidence for the pathway: by sequence model
Step 2 of 2: Glutamate-1-semialdehyde 2,1-aminomutase, gene hemL (CAB603), UniProt Q5L5P0, EC 5.4.3.8
  (S)-4-amino-5-oxopentanoate = 5-aminolevulinate [RHEA:14265]
  Cofactors: pyridoxal 5'-phosphate
  Location: Cytoplasm
  Evidence for the pathway: by sequence model

Sub-pathway: coproporphyrinogen-III from 5-aminolevulinate
Step 4 of 4: Uroporphyrinogen decarboxylase, gene hemE (CAB844), UniProt Q5L510, EC 4.1.1.37
  uroporphyrinogen III + 4 H(+) = coproporphyrinogen III + 4 CO2 [RHEA:19865]
  Location: Cytoplasm
  Evidence for the pathway: by sequence model
